Pathway: D-glycero-D-manno-heptose 7-phosphate biosynthesis
Organism: Escherichia coli (strain ATCC 8739 / DSM 1576 / NBRC 3972 / NCIMB 8545 / WDCM 00012 / Crooks)

Class: Carbohydrate biosynthesis

Sub-pathway: D-glycero-alpha-D-manno-heptose 7-phosphate and D-glycero-beta-D-manno-heptose 7-phosphate from sedoheptulose 7-phosphate
Step 1 of 1: Phosphoheptose isomerase, gene gmhA (EcolC_3398), UniProt B1IPP6, EC 5.3.1.28
  2 D-sedoheptulose 7-phosphate = D-glycero-alpha-D-manno-heptose 7-phosphate + D-glycero-beta-D-manno-heptose 7-phosphate [RHEA:27489]
  Cofactors: Zn(2+)
  Location: Cytoplasm
  Evidence for the pathway: by sequence model
